Reaction: cholesteryl (5Z,8Z,11Z,14Z)-eicosatetraenoate (MNXM1104132) [side 1] = cholesteryl (5Z,8Z,11Z,14Z)-eicosatetraenoate (MNXM1104132) [side 2]
Mass and charge balanced. Transport between compartments.

The same reaction in each source database:
- BiGG: Cholesteryl Arachidonate, Cholesterol-Ester (20:4, Delta 5,8,11,14) [model boundary] = Cholesteryl Arachidonate, Cholesterol-Ester (20:4, Delta 5,8,11,14) [extracellular]
- VMH: Cholesteryl Arachidonate, Cholesterol-Ester (20:4, Delta 5,8,11,14) [extracellular] => Cholesteryl Arachidonate, Cholesterol-Ester (20:4, Delta 5,8,11,14) [cytosol]
- VMH: Cholesteryl Arachidonate, Cholesterol-Ester (20:4, Delta 5,8,11,14) [cytosol] => Cholesteryl Arachidonate, Cholesterol-Ester (20:4, Delta 5,8,11,14) [lysosome]

Names: Exchange of Cholesteryl Arachidonate, Cholesterol-Ester (20:4, Delta 5, 8, 11, 14)

Source identifiers: BiGG EX_xolest204_hs_e, VMH XOLEST204_HSte, VMH XOLEST204tl
MetaNetX MNXR157231
